Pathway figure: Oncogenic CagA Promotes Gastric Cancer Risk via Activating ERK Signaling Pathways: A Nested Case-Control Study
Paper: Oncogenic CagA Promotes Gastric Cancer Risk via Activating ERK Signaling Pathways: A Nested Case-Control Study. Jae Jeong Yang, et al. PLoS One. 2011;6(6):e21155. PMC3116873, F1
Text mining of the figure suggests these Homo sapiens genes: SRC, CRK, CRKL, GRB2
Text mining of the figure suggests these Mus musculus genes: Src, Crk, Crkl, Grb2, ras

Caption: The CagA interaction can stimulate the downstream signals in the ERK cascade linked to aberrant cellular functions that leads to gastric carcinogenesis. In this process, the genetic effects of ERK, Dock180 and C3G play critical roles equal to their protein activity levels at the cellular stage.
